Organism: Saccharomyces cerevisiae S288C
EC: 4.2.1.36

Function
Catalyzes the reversible hydration of cis-homoaconitate to (2R,3S)-homoisocitrate, a step in the alpha-aminoadipate pathway for lysine biosynthesis.

Reactions catalysed
cis-homoaconitate => Water + (1R,2S)-homoisocitrate

Enzyme or complex: Homoaconitase, mitochondrial (LYS4, UniProt P49367)